Glycan: (GlcNAc)1 (Man)2
KEGG glycan G00319

Properties:
- Mass: 545.5
- Composition: (GlcNAc)1 (Man)2

Reactions:
- G00309 + H2O <=> G00319 + D-Mannose (R08717, EC 3.2.1.24)

Cross-references:
- CCSD
- :
- 260
- 261
- 275
- 276
- 347
- 8662
- 8866
- 9209
- 9388
- 9389
- 9390
- 9667
- 10875
- 11630
- 11672
- 12835
- 12836
- 13300
- 13977
- 14204
- 15934
- 16500
- 18756
- 19462
- 20897
- 21162
- 21628
- 22127
- 23608
- 25209
- 26455
- 28788
- 28810
- 29379
- 33693
- 34559
- 38445
- 40404
- 44944
- 45836
- GlyTouCan:
- G47023PF
- JCGGDB:
- JCGG-STR030209
